Protein: Trpm8 (transient receptor potential cation channel, subfamily M, member 8)
Organism: Rattus norvegicus
Source: PhosphoSitePlus regulatory sites
Protein type: Channel, cation; Membrane protein, integral; Membrane protein, multi-pass
UniProt: Q8R455

Modified sites with a known effect (1):
- Y1022 phosphorylation: FVVFAYFyMVVKKCF | function: molecular association, regulation; ubiquitination; phosphorylation | process: carcinogenesis, induced; cell motility, induced; cell growth, induced | protein binding: 14-3-3 zeta (induced); TRPM8 (induced) | note: modulates LCK ubiquitination and phosphorylation | PMID 35665750
